MYO1C: pathway-derived functional interactions
Reactome functional interaction network. Organism: Homo sapiens.

- MYO1C acts on [catalysis, same complex, shared input] EXOC1, EXOC2, EXOC3, EXOC4, EXOC5, EXOC6, EXOC7, EXOC8.
- MYO1C acts on [catalysis] H3-3A, H3C1, H3C15, H4C1.
- MYO1C is acted on by [activation, same complex] MYH9.
- MYO1C is acted on by [activation] C2CD5, GSK3B, MYO5A, OTOG, OTOGL, RAB10, RAB11A, RAB13, RAB14, RAB8A, RAC1, RHOQ, STRC.
- MYO1C is functionally linked, without direction, to [same complex, shared input] ACTR2, ACTR3, ARPC1A, ARPC1B, ARPC2, ARPC3, ARPC4, ARPC5, BAZ1B, DDX21, DEK, EP300, ERCC6, KAT2A, KAT2B, MYBBP1A, POLR1A, POLR1B, POLR1C, POLR1D, POLR1E, POLR1F, POLR1G, POLR1H, POLR2E, POLR2F, POLR2H, POLR2K, POLR2L, RALA, SF3B1, SMARCA5, TAF1A, TAF1B, TAF1C, TAF1D, TBP.
- MYO1C is functionally linked, without direction, to [same complex] ACTB, CALM3, CAPZA1, CAPZA2, CAPZB, CASK, CDH23, CIB2, CLIC5, EPB41L1, EPB41L3, EPS8, EPS8L2, ESPN, ESPNL, EZR, FSCN2, GRXCR1, GRXCR2, GSN, LHFPL5, MPP1, MSN, MYO15A, MYO3A, MYO3B, MYO7A, PCDH15, PJVK, PLS1, RDX, RIPOR2, SPTAN1, SPTBN1, TMC1, TMC2, TMIE, TPRN, TRIOBP, TWF1, TWF2, USH1C, USH1G, WHRN, XIRP2.
- MYO1C is functionally linked, without direction, to [shared input] CD247, CD3G, FCGR1A, FCGR2A, FCGR3A, IGHG1, IGHG2, IGHG3, IGHG4, IGHV, IGHV1-2, IGHV1-46, IGHV1-69, IGHV2-5, IGHV2-70, IGHV3-11, IGHV3-13, IGHV3-23, IGHV3-30, IGHV3-33, IGHV3-48, IGHV3-53, IGHV3-7, IGHV3-9, IGHV4-34, IGHV4-39, IGHV4-59, IGHV7-81, IGKC, IGKV1-12, IGKV1-16, IGKV1-17, IGKV1-33, IGKV1-39, IGKV1-5, IGKV1D-12, IGKV1D-16, IGKV2-29, IGKV2-30, IGKV2D-28, IGKV2D-30, IGKV2D-40, IGKV3-11, IGKV3-15, IGKV3-20, IGKV3D-20, IGKV4-1, IGKV5-2, IGLC1, IGLC2, IGLC3, IGLC6, IGLC7, IGLV, IGLV1-40, IGLV1-44, IGLV1-47, IGLV1-51, IGLV2-11, IGLV2-14, IGLV2-23, IGLV2-8, IGLV3-1, IGLV3-19, IGLV3-21, IGLV3-25, IGLV3-27, IGLV6-57, IGLV7-43, V1-11, V1-13, V1-16, V1-20, V1-3, V1-5, V1-7, V1-9, V2-11, V2-15, V2-17, V2-19, V2-8, V3-2, V3-3, V3-4, V4-1, V4-2, V4-6, V5-1, V5-4, V5-6.